Dimethylallyl diphosphate biosynthesis in Paenarthrobacter aurescens (strain TC1)

Class: Isoprenoid biosynthesis

Sub-pathway: dimethylallyl diphosphate from isopentenyl diphosphate
Step 1 of 1: Isopentenyl-diphosphate Delta-isomerase, gene idi (AAur_0321), UniProt A1R1M6, EC 5.3.3.2
  isopentenyl diphosphate = dimethylallyl diphosphate [RHEA:23284]
  Cofactors: Mg(2+), Mn(2+)
  Location: Cytoplasm
  Function: Catalyzes the 1,3-allylic rearrangement of the homoallylic substrate isopentenyl (IPP) to its highly electrophilic allylic isomer, dimethylallyl diphosphate (DMAPP).
  Evidence for the pathway: by sequence model
